Reaction: a 2-methyl branched 2,3,4-saturated fatty aldehyde (MNXM114476) + formyl-CoA (MNXM738242) = a 2-hydroxy-3-methyl-branched 2,3,4-saturated fatty acyl-CoA (MNXM97423)
Not balanced or not checked.
Compounds:
- a 2-methyl branched 2,3,4-saturated fatty aldehyde (MNXM114476; metacycM:2-Me-Branched-234-Sat-FALD), C5H9O*, charge 0, SMILES [*]CCC(C)C=O
- formyl-CoA (MNXM738242; chebi:57376), C22H32N7O17P3S, charge -4, SMILES CC(C)(COP(=O)([O-])OP(=O)([O-])OC[C@H]1O[C@@H](N2C=NC3=C2N=CN=C3N)[C@H](O)[C@@H]1OP(=O)([O-])[O-])[C@@H](O)C(=O)NCCC(=O)NCCSC=O
- a 2-hydroxy-3-methyl-branched 2,3,4-saturated fatty acyl-CoA (MNXM97423; metacycM:2-OH-3-Methyl-Saturated-Fatty-Acyl-CoA), C26H39N7O18P3S*, charge -4, SMILES [*]CC(C)C(O)C(=O)SCCNC(=O)CCNC(=O)[C@H](O)C(C)(C)COP(=O)([O-])OP(=O)([O-])OC[C@H]1O[C@@H](N2C=NC3=C2N=CN=C3N)[C@H](O)[C@@H]1OP(=O)([O-])[O-]

The same reaction in each source database:
- MetaCyc: a 2-hydroxy-3-methyl-branched 2,3,4-saturated fatty acyl-CoA => a 2-methyl branched 2,3,4-saturated fatty aldehyde + formyl-CoA
- ModelSEED: 2-OH-3-Methyl-Saturated-Fatty-Acyl-CoA = Formyl-CoA + 2-Me-Branched-234-Sat-FALD

Names: 2-hydroxy-3-methyl-branched fatty acyl-CoA lyase; 2-hydroxyacyl-CoA lyase
EC numbers: 4.1.2.63 (2-hydroxyacyl-CoA lyase)
Source identifiers: MetaCyc RXN66-471, ModelSEED rxn48025
MetaNetX MNXR123742
